One subsystem of Dikicioglu2018 - Genome-scale metabolic model of Saccharomyces cerevisiae including comprehensive iron metabolism network (BioModels MODEL1709260000), a genome-scale metabolic model of Saccharomyces cerevisiae S288C: 2 reactions and 2 genes.
The model assigns no subsystems; reactions are grouped by the KEGG pathway of their KEGG reaction, so a group may be only a fragment of its pathway.

1. dolichol kinase
   CTP + dolichol → CDP + dolichyl phosphate + H+  (cytoplasm)
   Genes: SEC59 [YMR013C]

2. dolichyl-phosphate D-mannosyltransferase
   dolichyl phosphate [cytoplasm] + GDP-alpha-D-mannose [cytoplasm] → dolichyl D-mannosyl phosphate [endoplasmic reticulum] + GDP [cytoplasm]
   Genes: DPM1 [YPR183W]

Subsystem: N-Glycan biosynthesis